Pathway figure: New Insights of CCR7 Signaling in Dendritic Cell Migration and Inflammatory Diseases
Paper: New Insights of CCR7 Signaling in Dendritic Cell Migration and Inflammatory Diseases. Wenxiang Hong, et al. Front Pharmacol. 2022;13:841687. PMC8914285, F3
Automatic matches of the figure's words to Homo sapiens gene names (unchecked): CCR7, TLR4, MYD88, IRAK4, IRAK1, TRAF6, IRAK2, CCL19, VAV1

Caption: The regulatory network to CCR7. Taking LPS stimulation as an example, the Myd88-TRAF6 signal pathway is activated, which then promotes the transduction of transcription factors NF-κβ and AP-1 to the nucleus to induce the transcription of Ccr7. After leaving the nucleus, Ccr7 mRNAs will locate to the Golgi network for de novo synthesis and receptor trafficking of CCR7 protein. Otherwise, Ccr7 mRNAs interact with miR-21–5p and undergo posttranscriptional regulation for degradation. On the other hand, upon CCL19 stimulation, CCR7 will be phosphorylated by GRKs, accompanied by the recruitment of β-arrestin, and form endosomal vesicles. Then, CCL19 will be sorted to lysosomal degradation while CCR7 can move to the Golgi network, where they will recruit RhoGEF Vav1 and its effector, GTP-bound Rac1. Finally, endomembrane-residing multi-protein-signaling complex comprising CCR7 can recycle back to the plasma membrane and promote the accumulation of actin filaments and cytoskeleton rearrangement.
